Organism: Shewanella pealeana (strain ATCC 700345 / ANG-SQ1)

Sub-pathway: S-methyl-5-thio-alpha-D-ribose 1-phosphate from S-methyl-5'-thioadenosine (hydrolase route)
Step 1 of 2: 5'-methylthioadenosine/S-adenosylhomocysteine nucleosidase, gene mtnN (Spea_1001), UniProt A8H191, EC 3.2.2.9
  S-adenosyl-L-homocysteine + H2O = S-(5-deoxy-D-ribos-5-yl)-L-homocysteine + adenine [RHEA:17805]
  S-methyl-5'-thioadenosine + H2O = 5-(methylsulfanyl)-D-ribose + adenine [RHEA:13617]
  5'-deoxyadenosine + H2O => 5-deoxy-D-ribose + adenine [RHEA:29859]
  Function: Catalyzes the irreversible cleavage of the glycosidic bond in both 5'-methylthioadenosine (MTA) and S-adenosylhomocysteine (SAH/AdoHcy) to adenine and the corresponding thioribose, 5'-methylthioribose and S-ribosylhomocysteine, respectively. Also cleaves 5'-deoxyadenosine, a toxic by-product of radical S-adenosylmethionine (SAM) enzymes, into 5-deoxyribose and adenine.
  Evidence for the pathway: by sequence model

Sub-pathway: L-methionine from S-methyl-5-thio-alpha-D-ribose 1-phosphate
Step 3 of 6: Enolase-phosphatase E1, gene mtnC (Spea_4180), UniProt A8HAA3, EC 3.1.3.77
  5-methylsulfanyl-2,3-dioxopentyl phosphate + H2O = 1,2-dihydroxy-5-(methylsulfanyl)pent-1-en-3-one + phosphate [RHEA:21700]
  Cofactors: Mg(2+)
  Evidence for the pathway: by sequence model
Step 4 of 6: Enolase-phosphatase E1, gene mtnC (Spea_4180), UniProt A8HAA3, EC 3.1.3.77
  5-methylsulfanyl-2,3-dioxopentyl phosphate + H2O = 1,2-dihydroxy-5-(methylsulfanyl)pent-1-en-3-one + phosphate [RHEA:21700]
  Cofactors: Mg(2+)
  Evidence for the pathway: by sequence model

Pathway: L-methionine biosynthesis via salvage pathway (amino-acid biosynthesis) in Shewanella pealeana (strain ATCC 700345 / ANG-SQ1).
